Organism: Homo sapiens
Source: CORUM
Cell line: human genes expressed in pLysS cells
Purification: electron microscopy; pull down
Reference: PMID 29662061

Subunits (4):
- PIH1D1 (PIH1 domain containing 1): PIH1 domain-containing protein 1
- RPAP3 (RNA polymerase II associated protein 3): RNA polymerase II-associated protein 3
- RUVBL1 (RuvB like AAA ATPase 1): RuvB-like 1
- RUVBL2 (RuvB like AAA ATPase 2): RuvB-like 2

Complex: R2TP complex
R2TP complex functions with Hsp90 to facilitate assembly of protein complexes (PMID:31121004). In addition, the R2TP complex is a host factor that interacts with the mumps virus (MuV) L protein to regulate MuV RNA synthesis. This regulation is critical for MuV evasion of host innate immune responses to ensure its replication. (PMID:31121004)
Synonyms: PIH1D1-RPAP3-RUVBL1-RUVBL2 complex
Functions: protein folding; response to virus; modulation by virus of host process; regulation of viral genome replication; protein-containing complex assembly; R2TP complex
